Pathway: coenzyme F420 biosynthesis
Organism: Salinispora arenicola (strain CNS-205)

Class: Cofactor biosynthesis

Member: Phosphoenolpyruvate guanylyltransferase, gene fbiD (Sare_1155), UniProt A8M5I9, EC 2.7.7.105
  phosphoenolpyruvate + GTP + H(+) = enolpyruvoyl-2-diphospho-5'-guanosine + diphosphate [RHEA:30519]
  Evidence for the pathway: by sequence model
